MAN2A2: pathway-derived functional interactions
Reactome functional interaction network. Organism: Homo sapiens.

MAN2A2 is functionally linked, without direction, to [same reaction] MAN1A1, MAN1C1.